EC 3.2.1.73: licheninase (BRENDA) (part 12 of 15)
Reaction: beta-D-glucopyranosyl-(1-3)-beta-D-glucopyranosyl-(1-3)-beta-D-glucopyranosyl-(1-4)-beta-D-glucopyranosyl-(1-3)-beta-D-glucopyranose + 4 H2O = 5 beta-D-glucopyranose

Thermal stability:
- Ca2+ stabilizes hybrid enzymes and parental enzymes against thermal inactivation; Bacillus amyloliquefaciens, Paenibacillus macerans [Borriss 1989]
- Ca2+ stabilizes the enzyme at higher temperatures, thermal stability of recombinant wild-type enzyme and mutants in presence and absence of Ca2+, overview; Acetivibrio thermocellus [Niu 2010]
- addition of 1 mM EDTA causes the linear enzyme to denature at 59.8°C, which is lower compared to the melting temperature of 62.6°C in the presence of calcium. At 1 mM EDTA, the circular enzyme variant LicA-C1 shows a melting temperature of 62.8°C, at 1 mM CaCl2 the melting temperature is 66.4°C; Bacillus licheniformis [van Lieshout 2012]
- particularly thermostable in presence of Ca2+; Bacillus sp. (in: Bacteria), Bacillus subtilis, Bacillus amyloliquefaciens, Bacillus pumilus, Niallia circulans, Brevibacillus laterosporus, Paenibacillus macerans, Paenibacillus polymyxa [Borriss 1981a, Borriss 1981b]
- thermal inactivation follow first-order kinetics, overview; Laetiporus sulphureus [Hong 2009]
- -4 °C (GLU-3 retains 14%-35% activity at -4°C); Secale cereale [Yaish 2006]
- 100 °C (even when subjected to 100°C for 3 h, beta-glucanase activity does not show significant reduction); Trichoderma koningii [Wang 2007]
- 100 °C (purified native enzyme, pH 5.5, 40% activity remaining after 30 min); Rhizomucor miehei [Tang 2012]
- 20-40 °C (the remaining activity decreased to 20% at 20-40°C and is completely destroyed at 50-70°C); Bacillus subtilis [Apiraksakorn 2008]
- 20-50 °C (30 min with about 50% of activity remaining at 50°C); Bacillus subtilis [Apiraksakorn 2008]
- 22 °C (11 days, complete inactivation of wild-type, 70% residual activity of mutant D70V); Orpinomyces joyonii [Kim 2002]
- 25-40 °C (purified recombinant enzyme, pH 6.0, 70 min, completely stable); Bacillus tequilensis [Wang 2014]
- 30 °C (12 h, 50% activity remaining); Bacillus licheniformis [Goldenkova-Pavlova 2018]
- 30-60 °C (102, 91.2, 60.7, and 4.3% residual activity after 30 min preincubation at 30, 40, 50, and 60°C, respectively); Enterococcus faecium [Beckmann 2006]
- 30-60 °C (104.5, 101.2, 67.9, and 21.2% residual activity after 30 min preincubation at 30, 40, 50, and 60°C, respectively); Clostridium perfringens [Beckmann 2006]
- 30-60 °C (98, 74.3, 2.4, and 0% residual activity after 30 min preincubation at 30, 40, 50, and 60°C, respectively); Streptococcus equinus [Beckmann 2006]
- 30-60 °C (99.1, 87.8, 56.6, and 34.2% residual activity after 30 min preincubation at 30, 40, 50, and 60°C, respectively); Bacteroides ovatus [Beckmann 2006]
- 30-60 °C (completely stable up to 50°C for 1 h and loss of 10% activity after 48 h at 50°C, 50% activity remaing at 55°C after 30 min and inactivation after 5 h at 55°C, rapid inactivation at 60°C); Aspergillus fumigatus [Bernardi 2018]
- 30-70 °C (80% activity remaining); Bacillus sp. SJ-10 [Goldenkova-Pavlova 2018]
- 30-90 °C (temperature effects on mutant W203F and on W203F mutant bifunctional hybrid enzymes, the latter is more resistant to heat treatment than the parental TFsW203F, overview); Fibrobacter succinogenes [Liu 2012]
- 40 °C (10 min, stable); Oryza sativa [Akiyama 1998]
- 40 °C (pH 5.5, 10 min, stable); Hordeum vulgare [Yamashita 1985]
- 40 °C (purified native enzyme, 75% activity remaining after 120 min); Penicillium sp. 'occitanis' [Chaari 2014]
- 40 °C (recombinant enzyme, pH 6.0, 24 h, stable); Orpinomyces sp. [Chen 1997]
- 40-50 °C (purified isozymes EG1 and EG2, retaining over 90% activity after 1 h); Bacillus licheniformis [Chaari 2012]
- 40-55 °C (24 h, completely stable); Bacillus velezensis [Goldenkova-Pavlova 2018]
- 40-55 °C (the enzyme remains stable between 40 and 55°C after 30 min incubation); Paenibacillus barengoltzii [Zhang 2017]
- 44.5 °C (15 min, 50% of activity, mutant G44R); Hordeum vulgare [Stewart 2001]
- 45 °C (purified enzyme, pH 10.0, 30 min, completely stable up to); Malbranchea cinnamomea [Yang 2014]
- 45 °C (recombinant enzyme, pH 6.0, 24 h, 28% loss of activity); Orpinomyces sp. [Chen 1997]
- 45 °C (the wild-type maintains more than 85% of the original activity for 10 min); Fibrobacter succinogenes [Lin 2009]
- 46 °C (15 min, 50% of activity, mutant K23R); Hordeum vulgare [Stewart 2001]
- 46.1 °C (15 min, 50% of activity, mutant A79P); Hordeum vulgare [Stewart 2001]
- 46.2 °C (15 min, 50% of activity, mutant F85Y); Hordeum vulgare [Stewart 2001]
- 47.5 °C (15 min, 50% of activity, wild type); Hordeum vulgare [Stewart 2001]
- 47.9 °C (15 min, 50% of activity, mutant M298K, mutant T17D); Hordeum vulgare [Stewart 2001]
- 48.2 °C (15 min, 50% of activity, mutant N290H); Hordeum vulgare [Stewart 2001]
- 50 °C (10 min, about 25% loss of activity); Oryza sativa [Akiyama 1998]
- 50 °C (2 h, stable); Rhizopus microsporus var. microsporus [Chaari 2019]
- 50 °C (30 min, more than 90% of maximum activity); Paecilomyces sp. 'thermophila' [Hua 2010]
- 50 °C (30 min, stable); Paecilomyces sp. 'thermophila' [Chaari 2019]
- 50 °C (purified enzyme, pH 5.0, half-life is 150 min); Aspergillus niger [Elgharbi 2013]
- 50 °C (purified native enzyme, 60% activity remaining after 120 min); Penicillium sp. 'occitanis' [Chaari 2014]
- 50 °C (purified recombinant His-tagged enzyme retaining more than 70% activity at up to 50°C for 2 h); Paenibacillus sp. [Cheng 2014b]
- 50 °C (purified recombinant His-tagged enzyme, pH 6.0, 30 min, completely stable); Bacillus sp. (in: Bacteria) [Kim 2013]
- 50 °C (recombinant enzyme, pH 6.0, 24 h, 41% loss of activity); Orpinomyces sp. [Chen 1997]
- 50 °C (unstable above); Fibrobacter succinogenes [Cheng 2002]
- 50-60 °C (sharp decrease in activity up to 60°C, but very stable below 50°C); Aspergillus niger [Chen 2006]
- 50-70 °C (after 2 h incubation at 50°C and 60°C, the residual activity remaines 100% and 50%, respectively, while the enzymatic activity is abolished after 3 min incubation at 70°C); Rhizopus microsporus [Celestino 2006]
- 50-70 °C (after incubation at 50, 60, and 70°C for 30 min, the residual activity is 95, 60, and 0%, respectively); Bacillus licheniformis [Teng 2007]
- 50-70 °C (the purified native enzyme shows half-lives of 209, 130 and 69 min at 50, 60 and 70°C, respectively); Thermoascus aurantiacus [Yan 2018]
- 50.8 °C (wild-type, melting temperature); Bacillus tequilensis [Niu 2016b]
- 51.2 °C (15 min, 50% of activity, mutant H300P); Hordeum vulgare [Stewart 2001]
- 52 °C (10 min, 50% inactivation, wild-type); Orpinomyces joyonii [Kim 2002]
- 54.9 °C (mutant N31C/T187C/P102C/N125C, melting temperature); Bacillus tequilensis [Niu 2016b]
- 55 °C (3 h, 85% activity remaining); Paenibacillus barcinonensis [Goldenkova-Pavlova 2018]
- 55 °C (purified enzyme, pH 10.0, 30 min, loss of 50% activity); Malbranchea cinnamomea [Yang 2014]
- 55 °C (purified recombinant His-tagged enzyme, half-life is about 50 min, 10% activity remaining after 2 h); Paenibacillus sp. [Cheng 2014b]
- 55 °C (recombinant enzyme, pH 6.0, 24 h, 70% loss of activity); Orpinomyces sp. [Chen 1997]
- 55 °C (stable up to); Paenibacillus barengoltzii [Zhang 2017, Goldenkova-Pavlova 2018]
- 57 °C (Tm of wild-type enzyme); Fibrobacter succinogenes [Huang 2012]
- 59 °C (Tm of mutant V18Y); Fibrobacter succinogenes [Huang 2012]
- 60 °C (1 h, 50% activity remaining); Bacillus amyloliquefaciens [Goldenkova-Pavlova 2018]
- 60 °C (1 h, 50% of the activity remains); Paenibacillus polymyxa [Yuan 2020]
- 60 °C (10 min, 50% loss of activity, crude enzyme extract); Fibrobacter succinogenes [Erfle 1988]
- 60 °C (10 min, about 35% loss of activity); Bacillus pumilus [Suzuki 1976]
- 60 °C (10 min, complete inactivation); Oryza sativa [Akiyama 1998]
- 60 °C (15 min, pH 6.5, stable); Bacillus subtilis [McCleary 1988]
- 60 °C (2 h, 90% activity remaining); Bacillus altitudinis [Goldenkova-Pavlova 2018]
- 60 °C (2 h, more than 85% residual activity, both wild-type and mutant K142N/Q203L/N214D); Bacillus altitudinis [Mao 2016b]
- 60 °C (4 min, 50% inactivation, wild-type, 11 min, 50% inactivation, mutant D70V); Orpinomyces joyonii [Kim 2002]
- 60 °C (after 30 min and 1 h at 60°C, the enzyme retains about 60% and 35% of activity, respectively); Paenibacillus sp. X4 [Baek 2017]
- 60 °C (half-life of wild-type 46.2 min, of mutant K48A 346 min, of mutant K48L 138 min, respectively); Bacillus sp. SJ-10 [Lee 2017b]
- 60 °C (pH 5.0-6.0, 10 min, stable. pH 6, in presence of 10 mM CaCl2 and serum albumin, stable for 120 min); Bacillus sp. (in: Bacteria) [Borriss 1981a]
- 60 °C (pH 5.5, 10 min, complete loss of activity); Hordeum vulgare [Yamashita 1985]
- 60 °C (purified enzyme, pH 5.0, half-life is 135 min); Aspergillus niger [Elgharbi 2013]
- 60 °C (purified isozymes EG1 and EG2, half-lives are 55 min and 5 h, respectively); Bacillus licheniformis [Chaari 2012]
- 60 °C (purified native enzyme, half-life is 80 min); Penicillium sp. 'occitanis' [Chaari 2014]
- 60 °C (purified native enzyme, no loss in activity at pH 5.5 for 30 min, half-life is 225 min); Rhizomucor miehei [Tang 2012]
- 60 °C (purified recombinant His-tagged enzyme, inactivation within 10 min, in presence of 5 mM CaCl2 the enzyme retains over 80% activity after 2 h); Paenibacillus sp. [Cheng 2014b]
- 60 °C (purified recombinant enzyme, retains more than 90% activity after 2 h); Bacillus altitudinis [Mao 2013]
- 60 °C (stable for at least 1 h); Bispora sp. [Luo 2010]
- 60 °C (the melting temperature is 50.8°C. The half-life of the enzyme at 60°C is 59 min. The enzyme retains more than 60% of its activity at up to 75°C and is inactivated at 80°C after 10 min of incubation); Bacillus tequilensis [Niu 2016b]
- 60-70 °C (half-lives are 80 min at 60°C and 21 min at 70°C); Penicillium sp. 'occitanis' [Chaari 2019]
- 60-70 °C (purified recombinant enzyme, the wild-type enzymes activity decline rapidly above 60°C, while the optimally-modified enzyme is more stable and shows activity up to 70°C); Bacillus amyloliquefaciens [Niu 2014]
- 62 °C (melting temperature, wild-type); Bacillus tequilensis [Niu 2016b]
- 64 °C (GLU-3 is irreversibly denatured above 64°C); Secale cereale [Yaish 2006]
- 65 °C (for 30 min); Paecilomyces sp. (in: Eurotiomycetes) [Yang 2008]
- 65 °C (half-life: 25 min); Bacillus amyloliquefaciens [Borriss 1989]
- 65 °C (hybrid beta-glucanase enzyme H1 which contains the 107 amino-terminal residues of mature Bacillus amyloliquefaciens beta-glucanase is stable for more than 1 h at pH 5.5. The 107 carboxyl-terminal amino acid residues of Bacillus beta-glucanase. Hybrid enzyme H2 which consists of the 105 amino-terminal residues from the Bacillus macerans enzyme and the carboxyl-terminal 107 amino acids from Bacillus amyloliquefaciens irreversible thermoinactivated within 20-25 min); Bacillus amyloliquefaciens, Paenibacillus macerans [Borriss 1989]
- 65 °C (purified enzyme, pH 5.0, half-life is 90 min); Aspergillus niger [Elgharbi 2013]
- 65 °C (purified native enzyme, half-life is over 68 days); Laetiporus sulphureus [Hong 2009]
- 65 °C (purified recombinant His-tagged enzyme, in presence of 5 mM CaCl2 the enzyme retains 40% activity after 10 min, and 20% after 20 min, inactivation after 1 h); Paenibacillus sp. [Cheng 2014b]
- 65 °C (purified recombinant His-tagged enzyme, pH 6.0, 30 min, loss of 50% activity); Bacillus sp. (in: Bacteria) [Kim 2013]
- 65 °C (the linear enzyme form loses 50% activity within 3 min, whereas the two circular variants have 6fold (LicA-C1) and 16fold (LicA-C2) increased half-life time of inactivation); Bacillus licheniformis [van Lieshout 2012]
- 66 °C (10 min, 50% inactivation, mutant D70V); Orpinomyces joyonii [Kim 2002]
- 70 °C (1 h, 15% loss of activity); Brevibacillus brevis [Louw 1993]
- 70 °C (1 h, 60% residual activity, mutant E46P/S43E/H205P/S40E); Bacillus tequilensis [Niu 2016b]
- 70 °C (1 h, 80% activity remaining); Bacillus sp. N137 [Goldenkova-Pavlova 2018]
- 70 °C (2 h, 70% activity remaining); Bacillus pumilus [Goldenkova-Pavlova 2018]
- 70 °C (30 min, 65% of maximum activity); Paecilomyces sp. 'thermophila' [Hua 2010]
- 70 °C (4 h, 60% activity remaining); Bacillus velezensis [Goldenkova-Pavlova 2018]
- 70 °C (5 min, 48% residual activity, 60 min, 30% residual activity); Bispora sp. [Luo 2010]
- 70 °C (half-life is 30 min); Aspergillus niger [Chaari 2019]
- 70 °C (half-life of wild-type 4.5 min, of mutant K48A 30.5 min, of mutant K48L 15.1 min, respectively); Bacillus sp. SJ-10 [Lee 2017b]
- 70 °C (pH 6.0, 1 h, hybrid enzymes containing 16, 36, 78, or 152 amino acid N-terminal sequence derived from Bacillus amyloliquefaciens 1,3-1,4-beta-D-glucan glucanohydrolase followed by a C-terminal segment derived from Bacillus macerans 1,3-1,4-beta-D-glucan glucanohydrolase exhibit 90% of the initial activity, the parental enzymes retain 5% or less of the initial activity); Bacillus amyloliquefaciens, Paenibacillus macerans [Olsen 1991]
- 70 °C (purified enzyme, pH 5.0, half-life is 30 min); Aspergillus niger [Elgharbi 2013]
- 70 °C (purified isozymes EG1 and EG2, half-lives are 10 min and 52 min, respectively); Bacillus licheniformis [Chaari 2012]
- 70 °C (purified native enzyme, 30 min, over 80% activity remaining); Thermoascus aurantiacus [Yan 2018]
- 70 °C (purified native enzyme, half-life is 125 h); Laetiporus sulphureus [Hong 2009]
- 70 °C (purified native enzyme, half-life is 21 min); Penicillium sp. 'occitanis' [Chaari 2014]
- 70 °C (purified native enzyme, pH 5.5, half-life is 101 min); Rhizomucor miehei [Tang 2012]
- 70 °C (purified recombinant His-tagged enzyme, pH 6.0, 30 min, inactivation); Bacillus sp. (in: Bacteria) [Kim 2013]
- 70 °C (purified recombinant enzyme, completely stable for 8 h, and loss of 20% activity after 22 h); uncultured Paecilomyces [Ali 2019]
- 70 °C (purified recombinant enzyme, pH 7.0, 40% activity remaining after 6 h); Acetivibrio thermocellus [Luo 2014]
- 70 °C (purified recombinant enzyme, retains more 75% activity after 10 min); Bacillus altitudinis [Mao 2013]
- 70-80 °C (purified enzyme, pH 10.0, 30 min, loss of 80% activity); Malbranchea cinnamomea [Yang 2014]
- 75 °C (1 h, 25% loss of activity); Brevibacillus brevis [Louw 1993]
- 75 °C (1 h, 75% activity remaining); Brevibacillus brevis [Goldenkova-Pavlova 2018]
- 75 °C (purified native enzyme, half-life is 22 h); Laetiporus sulphureus [Hong 2009]
- 75 °C (purified native enzyme, pH 5.5, half-life is 64 min); Rhizomucor miehei [Tang 2012]
- 75 °C (purified recombinant wild-type enzyme, 10 min, 51% remaining activity in absence of Ca2+, 86% in presence of 1 mM Ca2+); Acetivibrio thermocellus [Niu 2010]
- 76.5 °C (melting temperature, mutant E46P/S43E/H205P/S40E); Bacillus tequilensis [Niu 2016b]
- 80 °C (1 h, 54% activity remaining); Bacillus subtilis [Goldenkova-Pavlova 2018]
- 80 °C (10 min, 60% activity remaining); Bacillus subtilis [Goldenkova-Pavlova 2018]
- 80 °C (16 h, completely stable); Rhodothermus marinus [Goldenkova-Pavlova 2018]
- 80 °C (20 min, 80% residual activity); Acetivibrio thermocellus [Chen 2015]
- 80 °C (30 min, 50% activity remaining); Bacillus amyloliquefaciens [Goldenkova-Pavlova 2018]
- 80 °C (4 h, 80% activity remaining); Acetivibrio thermocellus [Goldenkova-Pavlova 2018]
- 80 °C (4 min, complete loss of activtiy for wild-type, 10 min, 60% residual activity for mutant T113S); Bacillus subtilis [Pei 2015]
- 80 °C (half-life 30 min); Bacillus pumilus [Elgharbi 2017]
- 80 °C (half-life of 5 min at 80°C); Thermomonospora sp. [Anish 2007]
- 80 °C (optimum condition for the beta-glucanase stability); Trichoderma koningii [Wang 2007]
- 80 °C (purified native enzyme, half-life is 1 h); Laetiporus sulphureus [Hong 2009]
- 80 °C (purified native enzyme, pH 5.5, half-life is 53 min, 80% activity remaining after 30 min); Rhizomucor miehei [Tang 2012]
- 80 °C (purified recombinant enzyme, pH 7.0, no activity remaining after 1 h); Acetivibrio thermocellus [Luo 2014]
- 80 °C (purified recombinant enzyme, retains 54% activity at 80°C after incubation for 60 min); Bacillus subtilis [Masilamani 2013]
- 80 °C (purified recombinant enzyme, retains more 44% activity after 10 min); Bacillus altitudinis [Mao 2013]
- 80 °C (purified recombinant wild-type enzyme, 5 min, 54% remaining activity in absence of Ca2+, 73% in presence of 1 mM Ca2+); Acetivibrio thermocellus [Niu 2010]
- 80-90 °C (purified recombinant enzyme, 70% and 40% activity remaining after 2 h at 80°C and 90°C, respectively, half-lives of the enzyme are 3.4 h and 1.4 h at 80°C and 90°C, respectively); uncultured Paecilomyces [Ali 2019]
- 85 °C (5 min, 25% residual activity); Acetivibrio thermocellus [Chen 2015]
- 85 °C (purified native enzyme, half-life is about 5 min); Laetiporus sulphureus [Hong 2009]
- 85 °C (purified native enzyme, pH 5.5, half-life is 27 min, inactivation after 120 min); Rhizomucor miehei [Tang 2012]
- 90 °C (10 min, 40% residual activity for mutant T113S); Bacillus subtilis [Pei 2015]
- 90 °C (10 min, 80% activity remaining); Bacillus sp. A3 [Goldenkova-Pavlova 2018]
- 90 °C (80% activity after 10 min); Fibrobacter succinogenes [Wen 2005]
- 90 °C (purified native enzyme, half-life is 80 s); Laetiporus sulphureus [Hong 2009]
- 90 °C (purified native enzyme, pH 5.5, 60% activity remaining after 30 min); Rhizomucor miehei [Tang 2012]
- 90 °C (the residual activity of mHG at 90°C for 10 min is 83.45% of its maximum activity); Bacillus subtilis [Fu 2008]

Stability:
- Ca2+ stabilizes hybrid enzymes and parental enzymes against thermal inactivation; Bacillus amyloliquefaciens, Paenibacillus macerans [Borriss 1989]
- Ca2+ stabilizes the enzyme at higher temperatures; Acetivibrio thermocellus [Niu 2010]
- enzyme is highly resistant to both pepsin and trypsin; Bispora sp. [Luo 2010]
- enzyme is rather unstable, stability increases from pH 4 to pH 7 and decreases from 25°C to 35°C, o-phenanthroline lowers stability of enzyme; Triticum aestivum [Walti 2002]
- in strong acid solution (HCl), beta-glucanase loses activity under conditions of pH 2.0, 1.0, and 0 indicating no tolerance to HCl; Trichoderma koningii [Wang 2007]
- particularly thermostable in presence of Ca2+; Bacillus sp. (in: Bacteria) [Borriss 1981a]
- stable to repeated freeze-thaw cycles; Bacillus subtilis [McCleary 1988]
- the enzyme is able to conserve its activity after a drastic treatment with 500 mM NaOH, and the only way to stop enzyme activity is treatment with 8 M urea; Saccharophagus degradans [Lafond 2016]
- the purified recombinant His-tagged enzyme retains over 90% activity in 4 M NaCl at 25°C for 24 h; Paenibacillus sp. [Cheng 2014b]

References:
[Erfle 1988] Erfle, J.D.; Teather, R.M.; Wood, P.J.; Irvin, J.E. Purification and properties of a 1,3-1,4-beta-D-glucanase (lichenase, 1,3-1,4-beta-D-glucan 4-glucanohydrolase, EC 3.2.1.73) from Bacteroides succinogenes cloned in Escherichia coli (1988), Biochem. J., 255, 833-841.
[McCleary 1988] McCleary, B.V. Lichenase from Bacillus subtilis (1988), Methods Enzymol., 160, 572-575.
[Yamashita 1985] Yamashita, H.; Hayase, F.; Kato, H. beta-Glucanases in malt that form insoluble material (1985), Agric. Biol. Chem., 49, 1313-1320.
[Borriss 1981a] Borriss, R. Purification and characterization of an extracellular beta-glucanase from Bacillus IMET B 376 (1981), Z. Allg. Mikrobiol., 21, 7-17.
[Borriss 1981b] Borriss, R.; Zemek, J. beta-1,3-1,4-Glucanase in sporenbildenden Mikroorganismen. IV. Eigenschaften einiger Bacillus-beta-Glucan-Hydrolasen (1981), Zentralbl. Bakteriol. Parasitenkd. Infektionskr. Hyg. , Abt. II, 136, 63-69.
[Suzuki 1976] Suzuki, H.; Kaneko, T. Degradation of barley glucan and lichenan by a Bacillus pumilus enzyme (1976), Agric. Biol. Chem., 40, 577-586.
[Borriss 1989] Borriss, R.; Olsen, O.; Thomsen, K.K.; von Wettstein, D. Hybrid Bacillus endo-(1-3,1-4)-beta-glucanases: construction of recombinant genes and molecular properties of the gene products (1989), Carlsberg Res. Commun., 54, 41-54.
[Chen 1997] Chen, H.; Li, X.L.; Ljungdahl, L.G. Sequencing of a 1,3-1,4-beta-D-glucanase (lichenase) from the anaerobic fungus Orpinomyces strain PC-2: properties of the enzyme expressed in Escherichia coli and evidence that the gene has a bacterial origin (1997), J. Bacteriol., 179, 6028-6034.
[Akiyama 1998] Akiyama, T.; Kaku, H.; Shibuya, N. Purification, characterization and NH2-terminal sequencing of an endo-(1->3,1->4)-beta-glucanase from rice (Oryza sativa L.) bran (1998), Plant Sci., 134, 3-10.
[Louw 1993] Louw, M.E.; Reid, S.J. Characterization, cloning and sequencing of a thermostable endo-(1,3-1,4)beta-glucanase-encoding gene from an alkalophilic Bacillus brevis (1993), Appl. Microbiol. Biotechnol., 38, 507-513.
[Olsen 1991] Olsen, O.; Borrisss, R.; Simon, O.; Thomsen, K.K. Hybrid Bacillus (1-3,1-4)-beta-glucanases: engineering thermostable enzymes by construction of hybrid genes (1991), Mol. Gen. Genet., 225, 177-185.
[Cheng 2002] Cheng, H.L.; Tsai, L.C.; Lin, S.S.; Yuan, H.S.; Yang, N.S.; Lee, S.H.; Shyur, L.F. Mutagenesis of Trp(54) and Trp(203) residues on Fibrobacter succinogenes 1,3-1,4-beta-D-glucanase significantly affects catalytic activities of the enzyme (2002), Biochemistry, 41, 8759-8766.
[Kim 2002] Kim, S.A.; Cheng, K.J.; Liu, J.H. A variant of Orpinomyces joyonii 1,3-1,4-beta-glucanase with increased thermal stability obtained by random mutagenesis and screening (2002), Biosci. Biotechnol. Biochem., 66, 171-174.
[Walti 2002] Walti, M.; Roulin, S.; Feller, U. Effects of pH, light and temperature on (1-3,1-4)-beta-glucanase stability in wheat leaves (2002), Plant Physiol. Biochem., 40, 363-371.
[Stewart 2001] Stewart, R.J.; Varghese, J.N.; Garrett, T.P.J.; Hoj, P.B.; Fincher, G.B. Mutant barley (1-3,1-4)-beta-glucan endohydrolases with enhanced thermostability (2001), Protein Eng., 14, 245-253.
[Wen 2005] Wen, T.N.; Chen, J.L.; Lee, S.H.; Yang, N.S.; Shyur, L.F. A truncated Fibrobacter succinogenes 1,3-1,4-beta-D-glucanase with improved enzymatic activity and thermotolerance (2005), Biochemistry, 44, 9197-9205.
[Teng 2007] Teng, D.; Fan, Y.; Yang, Y.L.; Tian, Z.G.; Luo, J.; Wang, J.H. Codon optimization of Bacillus licheniformis beta-1,3-1,4-glucanase gene and its expression in Pichia pastoris (2007), Appl. Microbiol. Biotechnol., 74, 1074-1083.
[Anish 2007] Anish, R.; Rao, M. Biochemical characterization of a novel beta-1-3, 1-4 glucan 4-glucanohydrolase from Thermomonospora sp. having a single active site for lichenan and xylan (2007), Biochimie, 89, 1489-1497.
[Celestino 2006] Celestino, K.R.; Cunha, R.B.; Felix, C.R. Characterization of a beta-glucanase produced by Rhizopus microsporus var. microsporus, and its potential for application in the brewing industry (2006), BMC Biochem., 7, 23.
[Fu 2008] Fu, L.L.; Xu, Z.R.; Shuai, J.B.; Hu, C.X.; Dai, W.; Li, W.F. High-level secretion of a chimeric thermostable lichenase from Bacillus subtilis by screening of site-mutated signal peptides with structural alterations (2008), Curr. Microbiol., 56, 287-292.
[Beckmann 2006] Beckmann, L.; Simon, O.; Vahjen, W. Isolation and identification of mixed linked beta-glucan degrading bacteria in the intestine of broiler chickens and partial characterization of respective 1,3-1,4-beta-glucanase activities (2006), J. Basic Microbiol., 46, 175-185.
[Wang 2007] Wang, J.; Ruan, H.; Zhang, H.; Zhang, Q.; Zhang, H.; He, G.; Shen, S. Characterization of a thermostable and acidic-tolerable beta-glucanase from aerobic fungi Trichoderma koningii ZJU-T (2007), J. Food Sci., 72, C452-C456.
[Chen 2006] Chen, H.; Yan, X.; Liu, X.; Wang, M.; Huang, H.; Jia, X.; Wang, J. Purification and characterization of novel bifunctional xylanase, XynIII, isolated from Aspergillus niger A-25 (2006), J. Microbiol. Biotechnol., 16, 1132-1138.
[Yaish 2006] Yaish, M.W.; Doxey, A.C.; McConkey, B.J.; Moffatt, B.A.; Griffith, M. Cold-active winter rye glucanases with ice-binding capacity (2006), Plant Physiol., 141, 1459-1472.
[Apiraksakorn 2008] Apiraksakorn, J.; Nitisinprasert, S.; Levin, R.E. Grass degrading beta-1,3-1,4-D-glucanases from Bacillus subtilis GN156: purification and characterization of glucanase J1 and pJ2 possessing extremely acidic pI (2008), Appl. Biochem. Biotechnol., 149, 53-66.
[Lin 2009] Lin, Y.S.; Tsai, L.C.; Lee, S.H.; Yuan, H.S.; Shyur, L.F. Structural and catalytic roles of residues located in beta13 strand and the following beta - turn loop in Fibrobacter succinogenes 1,3-1,4-beta-D-glucanase (2009), Biochim. Biophys. Acta, 1790, 231-239.
[Yang 2008] Yang, S.; Qiaojuan, Y.; Jiang, Z.; Fan, G.; Wang, L. Biochemical characterization of a novel thermostable beta-1,3-1,4-glucanase (lichenase) from Paecilomyces thermophila (2008), J. Agric. Food Chem., 56, 5345-5351.
[Luo 2010] Luo, H.; Yang, J.; Yang, P.; Li, J.; Huang, H.; Shi, P.; Bai, Y.; Wang, Y.; Fan, Y.; Yao, B. Gene cloning and expression of a new acidic family 7 endo-beta-1,3-1,4-glucanase from the acidophilic fungus Bispora sp. MEY-1 (2010), Appl. Microbiol. Biotechnol., 85, 1015-1023.
[Niu 2010] Niu, D.; Zhou, X.X.; Yuan, T.Y.; Lin, Z.W.; Ruan, H.; Li, W.F. Effect of the C-terminal domains and terminal residues of catalytic domain on enzymatic activity and thermostability of lichenase from Clostridium thermocellum (2010), Biotechnol. Lett., 32, 963-967.
[Hong 2009] Hong, M.R.; Kim, Y.S.; Joo, A.R.; Lee, J.K.; Kim, Y.S.; Oh, D.K. Purification and characterization of a thermostable beta-1,3-1,4-glucanase from Laetiporus sulphureus var. miniatus (2009), J. Microbiol. Biotechnol., 19, 818-822.
[Hua 2010] Hua, C.; Yan, Q.; Jiang, Z.; Li, Y.; Katrolia, P. High-level expression of a specific beta-1,3-1,4-glucanase from the thermophilic fungus Paecilomyces thermophila in Pichia pastoris (2010), Appl. Microbiol. Biotechnol., 88, 509-518.
[Huang 2012] Huang, J.W.; Cheng, Y.S.; Ko, T.P.; Lin, C.Y.; Lai, H.L.; Chen, C.C.; Ma, Y.; Zheng, Y.; Huang, C.H.; Zou, P.; Liu, J.R.; Guo, R.T. Rational design to improve thermostability and specific activity of the truncated Fibrobacter succinogenes 1,3-1,4-beta-D-glucanase (2012), Appl. Microbiol. Biotechnol., 94, 111-121.
[van Lieshout 2012] van Lieshout, J.F.; Perez Gutierrez, O.N.; Vroom, W.; Planas, A.; de Vos, W.M.; van der Oost, J.; Koutsopoulos, S. Thermal stabilization of an endoglucanase by cyclization (2012), Appl. Biochem. Biotechnol., 167, 2039-2053.
[Mao 2013] Mao, S.; Lu, Z.; Zhang, C.; Lu, F.; Bie, X. Purification, characterization, and heterologous expression of a thermostable beta-1,3-1,4-glucanase from Bacillus altitudinis YC-9 (2013), Appl. Biochem. Biotechnol., 169, 960-975.
[Luo 2014] Luo, Z.; Gao, Q.; Li, X.; Bao, J. Cloning of LicB from Clostridium thermocellum and its efficient secretive expression of thermostable beta-1,3-1,4-glucanase (2014), Appl. Biochem. Biotechnol., 173, 562-570.
[Wang 2014] Wang, J.; Niu, C.; Liu, X.; Chen, X.; Li, Q. Characterization of a new 1,3-1,4-beta-glucanase gene from Bacillus tequilensis CGX5-1 (2014), Appl. Biochem. Biotechnol., 173, 826-837.
[Masilamani 2013] Masilamani, R.; Sharma, O.P.; Muthuvel, S.K.; Natarajan, S. Cloning, expression of beta-1,3-1,4 glucanase from Bacillus subtilis SU40 and the effect of calcium ion on the stability of recombinant enzyme: in vitro and in silico analysis (2013), Bioinformation, 9, 958-962.
[Kim 2013] Kim, Y.R.; Kim, E.Y.; Lee, J.M.; Kim, J.K.; Kong, I.S. Characterisation of a novel Bacillus sp. SJ-10 beta-1,3-1,4-glucanase isolated from jeotgal, a traditional Korean fermented fish (2013), Bioprocess Biosyst. Eng., 36, 721-727.
[Niu 2014] Niu, C.; Zhu, L.; Wang, J.; Li, Q. Simultaneous enhanced catalytic activity and thermostability of a 1,3-1,4-beta-glucanase from Bacillus amyloliqueformis by chemical modification of lysine residues (2014), Biotechnol. Lett., 36, 2453-2460.
[Cheng 2014b] Cheng, R.; Xu, L.; Wang, S.; Wang, Y.; Zhang, J. Recombinant expression and characterization of an acid-, alkali- and salt-tolerant beta-1,3-1,4-glucanase from Paenibacillus sp. S09 (2014), Biotechnol. Lett., 36, 797-803.
[Elgharbi 2013] Elgharbi, F.; Hmida-Sayari, A.; Sahnoun, M.; Kammoun, R.; Jlaeil, L.; Hassairi, H.; Bejar, S. Purification and biochemical characterization of a novel thermostable lichenase from Aspergillus niger US368 (2013), Carbohydr. Polym., 98, 967-975.
[Tang 2012] Tang, Y.; Yang, S.; Yan, Q.; Zhou, P.; Cui, J.; Jiang, Z. Purification and characterization of a novel beta-1,3-1,4-glucanase (lichenase) from thermophilic Rhizomucor miehei with high specific activity and its gene sequence (2012), J. Agric. Food Chem., 60, 2354-2361.
[Yang 2014] Yang, S.; Xiong, H.; Yan, Q.; Yang, H.; Jiang, Z. Purification and characterization of a novel alkaline beta-1,3-1,4-glucanase (lichenase) from thermophilic fungus Malbranchea cinnamomea (2014), J. Ind. Microbiol. Biotechnol., 41, 1487-1495.
[Chaari 2012] Chaari, F.; Bhiri, F.; Blibech, M.; Maktouf, S.; Ellouz-Chaabouni, S.; Ellouz-Ghorbel, R. Potential application of two thermostable lichenases from a newly isolated Bacillus licheniformis UEB CF: purification and characterization (2012), Process Biochem., 47, 509-516.
[Chaari 2014] Chaari, F.; Belghith-Fendri, L.; Blibech, M.; Driss, D.; Ellouzi, S.; Sameh, M.; Ellouz-Chaabouni, S. Biochemical characterization of a lichenase from Penicillium occitanis Pol6 and its potential application in the brewing industry (2014), Process Biochem., 49, 1040-1046.
[Liu 2012] Liu, W.; Lin, Y.; Jeng, W.; Chen, J.; Wang, A.; Shyur, L. Engineering of dual-functional hybrid glucanases (2012), Protein Eng. Des. Sel., 25, 771-780.
[Chen 2015] Chen, C.C.; Huang, J.W.; Zhao, P.; Ko, T.P.; Huang, C.H.; Chan, H.C.; Huang, Z.; Liu, W.; Cheng, Y.S.; Liu, J.R.; Guo, R.T. Structural analyses and yeast production of the beta-1,3-1,4-glucanase catalytic module encoded by the licB gene of Clostridium thermocellum (2015), Enzyme Microb. Technol., 71, 1-7.
[Pei 2015] Pei, H.; Guo, X.; Yang, W.; Lv, J.; Chen, Y.; Cao, Y. Directed evolution of a beta-1,3-1,4-glucanase from Bacillus subtilis MA139 for improving thermal stability and other characteristics (2015), J. Basic Microbiol., 55, 869-878.
[Lafond 2016] Lafond, M.; Sulzenbacher, G.; Freyd, T.; Henrissat, B.; Berrin, J.G.; Garron, M.L. The quaternary structure of a glycoside hydrolase dictates specificity toward beta-glucans (2016), J. Biol. Chem., 291, 7183-7194.
[Baek 2017] Baek, S.C.; Ho, T.H.; Lee, H.W.; Jung, W.K.; Gang, H.S.; Kang, L.W.; Kim, H. Improvement of enzyme activity of beta-1,3-1,4-glucanase from Paenibacillus sp. X4 by error-prone PCR and structural insights of mutated residues (2017), Appl. Microbiol. Biotechnol., 101, 4073-4083 .
[Zhang 2017] Zhang, B.; Liu, Y.; Yang, H.; Yan, Q.; Yang, S.; Jiang, Z.Q.; Li, S. Biochemical properties and application of a novel beta-1,3-1,4-glucanase from Paenibacillus barengoltzii (2017), Food Chem., 234, 68-75 .
[Lee 2017b] Lee, J.M.; Moon, S.Y.; Kim, Y.R.; Kim, K.W.; Lee, B.J.; Kong, I.S. Improvement of thermostability and halostability of endo-1,3-1,4-glucanase by substituting hydrophobic residue for Lys (2017), Int. J. Biol. Macromol., 94, 594-602 .
[Elgharbi 2017] Elgharbi, F.; Ben Hlima, H.; Ameri, R.; Bejar, S.; Hmida-Sayari, A. A trimeric and thermostable lichenase from B. pumilus US570 strain Biochemical and molecular characterization (2017), Int. J. Biol. Macromol., 95, 273-280 .
[Mao 2016b] Mao, S.; Gao, P.; Lu, Z.; Lu, F.; Zhang, C.; Zhao, H.; Bie, X. Engineering of a thermostable beta-1,3-1,4-glucanase from Bacillus altitudinis YC-9 to improve its catalytic efficiency (2016), J. Sci. Food Agric., 96, 109-115 .
[Niu 2016b] Niu, C.; Zhu, L.; Xu, X.; Li, Q. Rational design of disulfide bonds increases thermostability of a mesophilic 1,3-1,4-beta-glucanase from Bacillus terquilensis (2016), PLoS ONE, 11, e0154036 .
[Goldenkova-Pavlova 2018] Goldenkova-Pavlova, I.V.; Tyurin, A.A.; Mustafaev, O.N. The features that distinguish lichenases from other polysaccharide-hydrolyzing enzymes and the relevance of lichenases for biotechnological applications (2018), Appl. Microbiol. Biotechnol., 102, 3951-3965 .
[Yan 2018] Yan, Q.; Yang, H.; Jiang, Z.; Liu, E.; Yang, S. A novel thermostable beta-1,3-1,4-glucanase from Thermoascus aurantiacus and its application in oligosaccharide production from oat bran (2018), Carbohydr. Res., 469, 31-37 .
[Ali 2019] Ali, B.; Yi, Z.; Fang, Y.; Chen, L.; He, K.; Liu, D.; Luo, H.; Zhao, D.; Zheng, J.; He, H.; Jin, Y.; Zhao, H. Characterization of a fungal thermostable endoglucanase from Chinese Nong-flavor daqu by metatranscriptomic method (2019), Int. J. Biol. Macromol., 121, 183-190 .
[Chaari 2019] Chaari, F.; Chaabouni, S.E. Fungal beta-1,3-1,4-glucanases production, proprieties and biotechnological applications (2019), J. Sci. Food. Agric., 99, 2657-2664 .
[Bernardi 2018] Bernardi, A.V.; de Gouvea, P.F.; Gerolamo, L.E.; Yonamine, D.K.; de Lourdes de Lima Balico, L.; Uyemura, S.A.; Dinamarco, T.M. Functional characterization of GH7 endo-1,4-beta-glucanase from Aspergillus fumigatus and its potential industrial application (2018), Protein Expr. Purif., 150, 1-11 .
[Yuan 2020] Yuan, Y.; Zhang, X.; Zhang, H.; Wang, W.; Zhao, X.; Gao, J.; Zhou, Y. Degradative GH5 beta-1,3-1,4-glucanase PpBglu5A for glucan in Paenibacillus polymyxa KF-1 (2020), Process Biochem., 98, 183-192.